TMPRSS2: innate immunity interactions
Curated in InnateDB. Organism: Homo sapiens.

AR interacts with TMPRSS2 (physical association; TMPRSS2 dna). chromatin immunoprecipitation assay, epithelial cell, breast adenocarcinoma cell line, PMID 25693204